1H-Indene-2-carboxylic acid, 1-(1,3-benzodioxol-5-yl)-3-(2- (carboxymethoxy)-4-methoxyphenyl)-2,3-dihydro-5-propoxy-, (1S,2R,3S)-
organism not stated, Comparative Toxicogenomics Database, MeSH C087551

Interactions in context:
- 1H-Indene-2-carboxylic acid, 1-(1,3-benzodioxol-5-yl)-3-(2- (carboxymethoxy)-4-methoxyphenyl)-2,3-dihydro-5-propoxy-, (1S,2R,3S)- binds to and results in decreased activity of EDNRA protein (PMID 14687651)
- 1H-Indene-2-carboxylic acid, 1-(1,3-benzodioxol-5-yl)-3-(2- (carboxymethoxy)-4-methoxyphenyl)-2,3-dihydro-5-propoxy-, (1S,2R,3S)- binds to and results in decreased activity of EDNRB protein (PMID 14687651)
